Pathway figure: Oxidative Stress in Ischemia/Reperfusion Injuries following Acute Ischemic Stroke
Paper: Oxidative Stress in Ischemia/Reperfusion Injuries following Acute Ischemic Stroke. Anamaria Jurcau, et al. Biomedicines. 2022 Mar;10(3):574. PMC8945353, F2
Possible Mus musculus genes, matched automatically to the figure's text: Keap1, 106821731, Cat

Caption: Schematic representation of the Nrf2/ARE signaling pathway. Under the influence of reactive oxygen species (ROS), the Nrf2/ARE complex dissociates and Nrf2 translocates to the nucleus, where it triggers the expression of genes with ARE (antioxidant response element) sequence in their promoters, leading to the production of endogenous antioxidants such as glutathione peroxidase (GPx), superoxide dismutase (SOD), glutathione S-transferase (GSH), and catalase (CAT). Adapted from Vasconcelos et al. [].
